Relations of Homo sapiens FAM66D in Comparative Toxicogenomics Database, through Pathway Commons

FAM66D is affected by 2,3,7,8-tetrachlorodibenzodioxine [PMID 21296121]; rifampicin [PMID 24552687]; sodium arsenite [PMID 29301061]; valproic acid [PMID 29154799].